TRIM14: innate immunity interactions
Curated in InnateDB. Organism: Homo sapiens.

IKBKG interacts with TRIM14 (physical association). anti tag coimmunoprecipitation, epithelial cell, embryonic kidney cell line, PMID 24379373; pull down, PMID 24379373
RNF2 interacts with TRIM14 (physical association). coimmunoprecipitation, epithelial cell, prostate gland, PMID 24457600; affinity chromatography technology, PMID 24457600
TRIM14 interacts with MAVS (physical association). anti bait coimmunoprecipitation, epithelial cell of lung, lung adenocarcinoma cell line, PMID 24379373; anti tag coimmunoprecipitation, epithelial cell, embryonic kidney cell line, PMID 24379373
TRIM14 interacts with TBK1 (physical association). anti tag coimmunoprecipitation, epithelial cell, embryonic kidney cell line, PMID 24379373
TRIM14 interacts with TRAF3 (physical association). anti tag coimmunoprecipitation, epithelial cell, embryonic kidney cell line, PMID 24379373